Reaction: UDPglucose + Carvacrol <-> UDP + Carvacryl glucoside (SABIO-RK)

Vitis vinifera: Hexosyltransferases (EC 2.4.1).
  - Carvacrol + UDPglucose => Carvacryl glucoside + UDP; recombinant; pH 8, 30 °C; concentration(UDPglucose) 0.0005 M, kcat 0.09 ± 0 s^-1, concentration(Carvacrol) 1e-05 to 0.003 M, Km(Carvacrol) 0.0002158 ± 3.327e-05 M, kcat/Km(Carvacrol) 417 M^-1 s^-1